SHC3-GAB1 complex

Organism: Homo sapiens

Subunits:
GRB2-associated-binding protein 1 (GAB1, UniProt Q13480). Adapter protein that plays a role in intracellular signaling cascades triggered by activated receptor-type kinases. Plays a role in FGFR1 signaling. Probably involved in signaling by the epidermal growth factor receptor (EGFR) and the insulin receptor (INSR).
SHC-transforming protein 3 (SHC3, UniProt Q92529). Signaling adapter that couples activated growth factor receptors to signaling pathway in neurons. Involved in the signal transduction pathways of neurotrophin-activated Trk receptors in cortical neurons.